# N-linked glycosylation: reactions of human microbiome metabolites

Source: MiMeDB, the Microbial Metabolites Database

## Reactions (main precursor => main product)
dolichyl phosphate => Uridine 5'-diphosphate; enzyme: UDP-N-acetylglucosamine--dolichyl-phosphate N-acetylglucosaminyltransferase; found in 1 microbe, among them Methanococcus voltae; source RHEA